Proteoglycan biosynthesis (SBML model, repository wikipathways/sr24-curation)
Converted automatically from a diagram. The converter did not recognize some arrows, so a reaction below may stand for an inhibition or another kind of link.

Publication: PMID 31286677

Proteoglycan (PG) synthesis is a complex mechanism that can be divided in four main steps. Core protein synthesis occurs in the rough endoplasmic reticulum (RER). Once PG core protein has been synthesized, it moves from the RER to the Golgi apparatus where the first sugar of glycosaminoalycan (GAG) chain is added on Ser residues. GAG synthesis continues by glycosyltransferases that transfer sugar moieties from UDP-sugars to GAG chains. UDP-sugars are synthesized in the cytoplasm and are translocated in the Golgi apparatus by an antiporter with UMP. Then UDP, the by-product of glycosyltransferase reactions, is hydrolyzed to UMP and phosphate by calcium activated nucleotidase 1 (CANT1). Chondroitin, dermatan and heparan sulfate synthesis starts on a Ser residue of the PG core protein with the formation of a tetrasaccharide linkage region composed of a xylose (Xyl), two galactoses (Gal) and a glucuronic acid (GlcUA). After tetrasaccharide synthesis, GAG chain elongation continues through the binding of specific saccharides defining chondroitin sulfate, dermatan sulfate and heparan sulfate. Specific enzymes are involved in this process and mutations in their gene cause different types of skeletal dysplasia (indicated in red boxes). The third step is GAG sulfation. Sulfate enters in cells through the SLC26A2 transporter and it is activated to 30-phosphoadenosine 50-phosphosulfate (PAPS) by PAPS synthase (PAPSS) in the cytosol. Through a PAPS transporter (PAPST), PAPS moves to Golgi apparatus where it is used as sulfate donor by sulfotransferases to sulfate GAGs. This reaction also produces phosphoadenosine phosphate (PAP), that is hydrolyzed into AMP and phosphate by a Golgi resident phosphoadenosine phosphate phosphatase (gPAPP). Once synthesized, PGs are secreted in extracellular space.
Sulfation of GAGs is an important step in PG synthesis determining PG properties. Inorganic sulfate enters in cells through a sulfate/chloride antiporter named SLC26A2, but a small amount of sulfate could be derived from sulfur-containing amino acid metabolism. To be used by Golgi sulfotransferases, sulfate is activated to 30-phosphoadenosine 50-phosphosulfate (PAPS), the universal sulfate donor, by PAPS synthase (PAPSS2). The by-product of sulfotransferase reactions, phosphoadenosine phosphate (PAP), is hydrolyzed by a Golgi resident phosphoadenosine phosphate phosphatase (gPAPP) in order to prevent feedback inhibition of these reactions.
Linked with a dotted arrow to the GeneProduct nodes are skeletal dysplasias caused by mutation in the respective gene.
For further details, see [https://www.ncbi.nlm.nih.gov/pubmed/31286677].
[CONVERSION:id18e10d3f] Curved connections are not supported. [CONVERSION:id262c22a9] Curved connections are not supported. [LINE:id4cb20e14] Invalid interaction type. [LINE:idc8295a55] Invalid interaction type. [LINE:id953cd359] Invalid interaction type. [LINE:id1ae2c86c] Invalid interaction type. [LINE:id87a84cd1] Invalid interaction type. [LINE:id60daebd3] Invalid interaction type. [LINE:id8bf24cc5] Invalid interaction type. [LINE:daa2b] Invalid interaction type. [LINE:id950944a] Invalid interaction type. [LINE:id3bc4867b] Invalid interaction type. [LINE:id5877efd3] Invalid interaction type. [LINE:id368221f1] Invalid interaction type. [LINE:idf02814e8] Invalid interaction type. [Label:f1c48] Label cannot be part of reaction. Tranforming to Unknown [Label:ca91f] Label cannot be part of reaction. Tranforming to Unknown [Label:fbac7] Label cannot be part of reaction. Tranforming to Unknown [Label:f8587] Label cannot be part of reaction. Tranforming to Unknown [Label:d21ed] Label cannot be part of reaction. Tranforming to Unknown [Label:a0e75] Label cannot be part of reaction. Tranforming to Unknown [Label:db286] Label cannot be part of reaction. Tranforming to Unknown [Label:f9593] Label cannot be part of reaction. Tranforming to Unknown [Label:a2815] Label cannot be part of reaction. Tranforming to Unknown [Label:c8c96] Label cannot be part of reaction. Tranforming to Unknown [Label:e6216] Label cannot be part of reaction. Tranforming to Unknown [Label:d47bd] Label cannot be part of reaction. Tranforming to Unknown [Label:faf4d] Label cannot be part of reaction. Tranforming to Unknown [Label:a5cd6] Label cannot be part of reaction. Tranforming to Unknown [Label:e446e] Label cannot be part of reaction. Tranforming to Unknown [Label:c6470] Label cannot be part of reaction. Tranforming to Unknown [Label:a01a9] Label cannot be part of reaction. Tranforming to Unknown [Label:c64f7] Label cannot be part of reaction. Tranforming to Unknown [GlcUA-Gal-Gal-Xyl-protein:e01a2] Shape can not be part of reaction. Tranforming to Unknown [GlcUA-Gal-Gal-Xyl-protein:c1750] Shape can not be part of reaction. Tranforming to Unknown [PG core protein:ed0cd] Shape can not be part of reaction. Tranforming to Unknown [GlcUA-Gal-Gal-Xyl-protein:e3ea2] Shape can not be part of reaction. Tranforming to Unknown

Compartments: Chondroitin sulfate (size 1); comp_1 (size 1); Cytoplasm (size 1); default (size 1)

Species
- SLC26A2: symbol species_0; in Cytoplasm; initial 0; Ensembl ENSG00000155850
- Newly synthesized
proteoglycan [default]: symbol species_1; initial 0
- Uridine diphosphate
glucuronic acid: symbol species_2; in Chondroitin sulfate; initial 0; CHEBI:17200
- D-glucuronic acid: symbol species_3; in Chondroitin sulfate; initial 0; CHEBI:4178
- Proteoglycan core synthesized in
rough endoplasmic reticulum: symbol species_4; in comp_1; initial 0
- Galactose: symbol species_5; in Chondroitin sulfate; initial 0; CHEBI:28260
- EXT2: symbol species_6; in default; initial 0; Ensembl ENSG00000151348
- EXTL3: symbol species_7; in Chondroitin sulfate; initial 0; Ensembl ENSG00000012232
- OMIM:614078
Chondrodysplasia with joint dislocations, gPAPP Type: symbol species_8; in Chondroitin sulfate; initial 0; OMIM:614078. DISEASE
- B4GALT7: symbol species_9; in Chondroitin sulfate; initial 0; Ensembl ENSG00000027847
- CHST3: symbol species_10; in Chondroitin sulfate; initial 0; Ensembl ENSG00000122863
- Chloride [Cytoplasm]: symbol species_11; initial 0; CHEBI:17996
- UDP galactose: symbol species_12; in Chondroitin sulfate; initial 0; CHEBI:18307
- B3GALT6: symbol species_13; in Chondroitin sulfate; initial 0; Ensembl ENSG00000176022
- PAPSS2: symbol species_14; in Cytoplasm; initial 0; Ensembl ENSG00000198682
- OMIM:143095
Spondyloepiphyseal dysplasia with 
congenital joint dislocations: symbol species_15; in Chondroitin sulfate; initial 0; OMIM:143095. DISEASE
- N-acetylglucosamines: symbol species_16; in Chondroitin sulfate; initial 0; CHEBI:59640
- OMIM:616615
CSGALNACT1 deficiency (joint dislocations 
and mild skeletal dysplasia): symbol species_17; in Chondroitin sulfate; initial 0; OMIM:616615. DISEASE
- UDP xylose: symbol species_18; in Chondroitin sulfate; initial 0; CHEBI:16082
- XYLT2: symbol species_19; in default; initial 0; Ensembl ENSG00000015532
- SLC35B2: symbol species_20; in Chondroitin sulfate; initial 0; Ensembl ENSG00000157593
- CHST14: symbol species_21; in Chondroitin sulfate; initial 0; Ensembl ENSG00000169105
- Glycosylated proteoglycan: symbol species_22; in Chondroitin sulfate; initial 0
- GlcUA-Gal-Gal-Xyl-protein: symbol species_23; in Chondroitin sulfate; initial 0
- UMP: symbol species_24; in Chondroitin sulfate; initial 0; CHEBI:16695
- Sulfate ion (SO42-) [Cytoplasm]: symbol species_25; initial 0; CHEBI:16189
- CSGALNACT1: symbol species_26; in Chondroitin sulfate; initial 0; Ensembl ENSG00000147408
- OMIM:251450
Desbuquois dysplasia 1
OMIM:600972
Achondrogenesis, type IB
OMIM:251450
Desbuquois dysplasia 1
OMIM:251450
Desbuquois dysplasia 1: symbol species_27; in default; initial 0
- N-Acetylgalactosamine: symbol species_28; in Chondroitin sulfate; initial 0; CHEBI:28800
- Sulfate ion (SO42-) [default]: symbol species_29; initial 0; CHEBI:16189
- e63e3: symbol species_30; in Chondroitin sulfate; initial 0
- OMIM:617425
Immunoskeletal dysplasia with 
neurodevelopmental abnormalities: symbol species_31; in Chondroitin sulfate; initial 0; OMIM:617425. DISEASE
- PO4(.2-): symbol species_32; in Chondroitin sulfate; initial 0; CHEBI:29932
- Xylose: symbol species_33; in Chondroitin sulfate; initial 0; CHEBI:18222
- L-Iduronic acid: symbol species_34; in Chondroitin sulfate; initial 0; CHEBI:24769
- OMIM:601776
Ehlers-Danlos syndrome, 
musculocontractural type, 1: symbol species_35; in Chondroitin sulfate; initial 0; OMIM:601776. DISEASE
- OMIM:133700
Exostoses, multiple, type I
OMIM:251450
Desbuquois dysplasia 1: symbol species_36; in Chondroitin sulfate; initial 0
- XYLT1: symbol species_37; in default; initial 0; Ensembl ENSG00000103489
- OMIM:271640
Spondyloepimetaphyseal dysplasia 
with joint laxity, type 1, with 
or without fractures: symbol species_38; in Chondroitin sulfate; initial 0; OMIM:271640. DISEASE
- Sulfur-containing amino
    acid metabolism: symbol species_39; in Cytoplasm; initial 0
- B3GAT3: symbol species_40; in Chondroitin sulfate; initial 0; Ensembl ENSG00000149541
- ff46c: symbol species_41; in Chondroitin sulfate; initial 0
- OMIM:605822
Spondyloocular syndrome: symbol species_42; in Chondroitin sulfate; initial 0; OMIM:605822. DISEASE
- Newly synthesized
proteoglycan [Chondroitin sulfate]: symbol species_43; initial 0
- SLC35B3: symbol species_44; in Chondroitin sulfate; initial 0; Ensembl ENSG00000124786
- OMIM:251450
Desbuquois dysplasia 1
OMIM:617719
Epiphyseal dysplasia, multiple, 7: symbol species_45; in Chondroitin sulfate; initial 0
- Phosphoadenosine phosphate: symbol species_46; in Chondroitin sulfate; initial 0; CHEBI:17985
- OMIM:130070
Ehlers-Danlos syndrome, 
spondylodysplastic type, 1: symbol species_47; in Chondroitin sulfate; initial 0; OMIM:130070. DISEASE
- ADENOSINE MONOPHOSPHATE: symbol species_48; in Chondroitin sulfate; initial 0; CHEBI:16027
- Sulfation of
proteoglycan: symbol species_49; in Chondroitin sulfate; initial 0
- OMIM:615777
Desbuquois dysplasia 2: symbol species_50; in Chondroitin sulfate; initial 0; OMIM:615777. DISEASE
- CANT1: symbol species_51; in Chondroitin sulfate; initial 0; Ensembl ENSG00000171302
- Chloride [default]: symbol species_52; initial 0; CHEBI:17996
- CHSY1: symbol species_53; in Chondroitin sulfate; initial 0; Ensembl ENSG00000131873
- EXT1: symbol species_54; in default; initial 0; Ensembl ENSG00000182197
- UDP: symbol species_55; in Chondroitin sulfate; initial 0; CHEBI:17659
- OMIM:605282
Temtamy preaxial brachydactyly syndrome: symbol species_56; in Chondroitin sulfate; initial 0; OMIM:605282. DISEASE
- PAPS [Cytoplasm]: symbol species_57; initial 0; CHEBI:17980
- OMIM:245600
Multiple joint dislocations, short stature, 
and craniofacial dysmorphism with or 
without congenital heart defects: symbol species_58; in Chondroitin sulfate; initial 0; OMIM:245600. DISEASE
- PG core protein: symbol species_59; in Chondroitin sulfate; initial 0
- IMPAD1: symbol species_60; in Chondroitin sulfate; initial 0; Ensembl ENSG00000104331
- PAPS [Chondroitin sulfate]: symbol species_61; initial 0; CHEBI:17980
- OMIM:612847
Brachyolmia type 4 with mild 
epiphyseal and metaphyseal changes: symbol species_62; in Cytoplasm; initial 0; OMIM:612847. DISEASE

Reactions
1. f6362 (catalysis): CHST3 => OMIM:143095
Spondyloepiphyseal dysplasia with 
congenital joint dislocations
2. idbb6b5e78 (biochemical reaction): Phosphoadenosine phosphate => ADENOSINE MONOPHOSPHATE
   catalyst: IMPAD1
   PMID 18695242
3. idf02814e8: D-glucuronic acid <=> N-acetylglucosamines
   catalyst: e63e3
   PMID 25126564
4. idb42bf92 (biochemical reaction): Sulfate ion (SO42-) [default] => Sulfate ion (SO42-) [Cytoplasm]
   catalyst: SLC26A2
   PMID 1978318
5. id950944a: N-Acetylgalactosamine <=> L-Iduronic acid
   catalyst: CHSY1
6. daa2b: Xylose + UDP galactose <=> Galactose + UDP
   catalyst: B4GALT7
   PMID 25126564, PMID 26582078
7. d80a4 (catalysis): PAPSS2 => OMIM:612847
Brachyolmia type 4 with mild 
epiphyseal and metaphyseal changes
8. idbec3a78a (biochemical reaction): D-glucuronic acid => GlcUA-Gal-Gal-Xyl-protein
9. id47c4c78a (biochemical reaction): D-glucuronic acid => GlcUA-Gal-Gal-Xyl-protein
10. id4dc479a8 (biochemical reaction): PAPS [Cytoplasm] => PAPS [Chondroitin sulfate]
   catalysts: SLC35B2, SLC35B3
   PMID 12716889, PMID 16492677
11. id262c22a9 (biochemical reaction): UDP => PO4(.2-)
   catalyst: CANT1
12. ba3e0 (catalysis): CANT1 => OMIM:251450
Desbuquois dysplasia 1
OMIM:617719
Epiphyseal dysplasia, multiple, 7
13. aff72 (catalysis): B3GALT6 => OMIM:271640
Spondyloepimetaphyseal dysplasia 
with joint laxity, type 1, with 
or without fractures
14. idb5b28b50 (biochemical reaction): PAPS [Chondroitin sulfate] => Phosphoadenosine phosphate
   catalysts: CHST3, CHST14
15. id60daebd3: GlcUA-Gal-Gal-Xyl-protein <=> N-Acetylgalactosamine
   catalyst: CSGALNACT1
   PMID 12716890, PMID 11788602, PMID 18316376, PMID 12446672, PMID 11514575, PMID 17253960
16. idd58c1d9f (biochemical reaction): Newly synthesized
proteoglycan [Chondroitin sulfate] => Newly synthesized
proteoglycan [default]
   PMID 26327396, PMID 26308067
17. a235b (catalysis): B4GALT7 => OMIM:130070
Ehlers-Danlos syndrome, 
spondylodysplastic type, 1
18. id369e95d (biochemical reaction): Sulfur-containing amino
    acid metabolism => Sulfate ion (SO42-) [Cytoplasm]
19. af182 (catalysis): XYLT2 => OMIM:605822
Spondyloocular syndrome
20. id5877efd3: D-glucuronic acid <=> N-Acetylgalactosamine
   catalyst: CHSY1
21. id706e57f0 (biochemical reaction): Proteoglycan core synthesized in
rough endoplasmic reticulum => PG core protein
22. a9c46 (catalysis): XYLT1 => OMIM:615777
Desbuquois dysplasia 2
23. idfb47e3fb (biochemical reaction): Sulfation of
proteoglycan => Newly synthesized
proteoglycan [Chondroitin sulfate]
24. id4cb20e14: Galactose + UDP galactose <=> Galactose + UDP
   catalyst: B3GALT6
   PMID 25126564, PMID 26582078
25. id5fc24e30 (biochemical reaction): D-glucuronic acid => GlcUA-Gal-Gal-Xyl-protein
26. idd919c67e (biochemical reaction): N-acetylglucosamines => Glycosylated proteoglycan
27. id63b6a533 (biochemical reaction): Sulfate ion (SO42-) [Cytoplasm] => PAPS [Cytoplasm]
   catalyst: PAPSS2
28. id1ae2c86c: L-Iduronic acid <=> N-Acetylgalactosamine
   catalyst: CHSY1
29. id368221f1: GlcUA-Gal-Gal-Xyl-protein <=> N-Acetylgalactosamine
   catalyst: CSGALNACT1
   PMID 12716890, PMID 11788602, PMID 18316376, PMID 12446672, PMID 11514575, PMID 17253960
30. id74467624 (biochemical reaction): Chloride [Cytoplasm] => Chloride [default]
   catalyst: SLC26A2
   PMID 1978318
31. a9f49 (catalysis): EXTL3 => OMIM:617425
Immunoskeletal dysplasia with 
neurodevelopmental abnormalities
32. id26288c9e (biochemical reaction): N-Acetylgalactosamine => Glycosylated proteoglycan
33. id953cd359: PG core protein + UDP xylose <=> Xylose + UDP
   catalyst: ff46c
   PMID 25126564, PMID 26582078
34. ec079 (catalysis): IMPAD1 => OMIM:614078
Chondrodysplasia with joint dislocations, gPAPP Type
35. id18e10d3f (biochemical reaction): UDP => UMP
   catalyst: CANT1
36. a1f0c (catalysis): CHSY1 => OMIM:605282
Temtamy preaxial brachydactyly syndrome
37. idc8295a55: GlcUA-Gal-Gal-Xyl-protein <=> N-acetylglucosamines
   catalyst: EXTL3
   PMID 25126564
38. be3f5 (catalysis): B3GAT3 => OMIM:245600
Multiple joint dislocations, short stature, 
and craniofacial dysmorphism with or 
without congenital heart defects
39. id8bf24cc5: Galactose + Uridine diphosphate
glucuronic acid <=> D-glucuronic acid + UDP
   catalyst: B3GAT3
   PMID 25126564, PMID 26582078
40. ed4cc (catalysis): CHST14 => OMIM:601776
Ehlers-Danlos syndrome, 
musculocontractural type, 1
41. id3bc4867b: N-Acetylgalactosamine <=> D-glucuronic acid
   catalyst: CHSY1
42. idcf5ee43e (biochemical reaction): Glycosylated proteoglycan => Sulfation of
proteoglycan
43. b3ba7 (catalysis): e63e3 => OMIM:133700
Exostoses, multiple, type I
OMIM:251450
Desbuquois dysplasia 1
44. id466673af (biochemical reaction): N-Acetylgalactosamine => Glycosylated proteoglycan
45. id87a84cd1: N-acetylglucosamines <=> D-glucuronic acid
   catalyst: e63e3
   PMID 25126564
46. id30adcacb (catalysis): SLC26A2 => OMIM:251450
Desbuquois dysplasia 1
OMIM:600972
Achondrogenesis, type IB
OMIM:251450
Desbuquois dysplasia 1
OMIM:251450
Desbuquois dysplasia 1
47. fd177 (catalysis): CSGALNACT1 => OMIM:616615
CSGALNACT1 deficiency (joint dislocations 
and mild skeletal dysplasia)